LeBeau1999 - IP3-dependent intracellular calcium oscillations due to agonist stimulation from Cholecytokinin (BioModels BIOMD0000000965)

Organism: Homo sapiens
Publication: PMID 10352035
Annotated as: GO:0019722

The properties of inositol 1,4,5-trisphosphate (IP3)-dependent intracellular calcium oscillations in pancreatic acinar cells depend crucially on the agonist used to stimulate them. Acetylcholine or carbachol (CCh) cause high-frequency (10–12-s period) calcium oscillations that are superimposed on a raised baseline, while cholecystokinin (CCK) causes long-period (.100-s period) baseline spiking. We show that physiological concentrations of CCK induce rapid phosphorylation of the IP3 receptor, which is not true of physiological concentrations of CCh. Based on this and other experimental data, we construct a mathematical model of agonist-specific intracellular calcium oscillations in pancreatic acinar cells. Model simulations agree with previous experimental work on the rates of activation and inactivation of the IP3 receptor by calcium (DuFour, J.-F., I.M. Arias, and T.J. Turner. 1997. J. Biol. Chem. 272:2675–2681), and reproduce both short-period, raised baseline oscillations, and long-period baseline spiking. The steady state open probability curve of the model IP3 receptor is an increasing function of calcium concentration, as found for type-III IP3 receptors by Hagar et al. (Hagar, R.E., A.D. Burgstahler, M.H. Nathanson, and B.E. Ehrlich. 1998. Nature. 396:81–84). We use the model to predict the effect of the removal of external calcium, and this prediction is confirmed experimentally. We also predict that, for type-III IP3 receptors, the steady state open probability curve will shift to lower calcium concentrations as the background IP3 concentration increases. We conclude that the differences between CCh- and CCK-induced calcium oscillations in pancreatic acinar cells can be explained by two principal mechanisms: (a) CCK causes more phosphorylation of the IP3 receptor than does CCh, and the phosphorylated receptor cannot pass calcium current; and (b) the rate of calcium ATPase pumping and the rate of calcium influx from the outside the cell are greater in the presence of CCh than in the presence of CCK.

Compartments: compartment (size 1) CL:0002064

Species
- S: initial 0; fixed; CHEBI:139109; NCIT:C580; NCIT:C47881. It is an active complex of IP3 receptor with an agonist that has activated it from an inactive state. (dephosphorylated form of I2) It is a closed version of the complex.
- O: initial 0; NCIT:C580; CHEBI:139109; NCIT:C47881. It is an active complex of IP3 receptor with an agonist that has activated it from an inactive state. It is an open version of the complex.
- I1: initial 0; NCIT:C580; CHEBI:131186; NCIT:C47881; NCIT:C16983; NCIT:C14054. It is an inactive complex of IP3 receptor with an antogonist that has in/de-activated it. It also has a phosphorylation site.
- I2: initial 1; CHEBI:131186; NCIT:C580; NCIT:C47881; NCIT:C20612. It is an inactive complex of IP3 receptor with an antogonist that has in/de-activated it. It is phosphorylated form of complex A.
- Ca2+: symbol c; initial 0; GO:0070679. It corresponds to the Calcium concentration in the cell.

Reactions
1. Shut_to_Open: S <=> O
   rate = compartment * Function_for_Shut_to_Open(O, S, compartment, k1, k_1, p)
   Opening of complex (IP3+calcium). This conducts calcium currents and is responsible for calcium oscillations.
2. Open_to_Inactivated1: O => I1
   rate = compartment * Function_for_Open_to_Inactivated1(O, compartment, k2)
   Inactivation of the IP3-Calcium bound complex.
3. Inactivated1_to_Shut: I1 => S
   rate = compartment * Function_for_Inactivated1_to_Shut(I1, compartment, k3)
   Reaction where the receptor gets activated but is in shut state.
4. Inactivated1_to_Inactivated2: I1 => I2
   rate = compartment * Function_for_Inactivated1_to_Inactivated2(I1, compartment, k4)
   Phosphoryltion reaction of I1 to I2 complex.
5. Inactivated2_to_Shut: I2 => S
   rate = compartment * Function_for_Inactivated2_to_Shut(I2, compartment, k5)
   Reaction where the receptor gets activated but is in shut state.
6. Jrel: (nothing) => Ca2+
   modifier: O (raises the rate)
   rate = compartment * Function_for_Jrel(O, compartment, kflux)
   GO:0005220
   Jrel represents the IP3-induced release of Ca2+ from the ER.
7. Jpump: Ca2+ => (nothing)
   rate = compartment * Function_for_Jpump(Kp, Vp, c, compartment)
   NCIT:C47906
   Reaction corresponding to pumping calcium out of the system.
8. Jinflux: (nothing) => Ca2+
   rate = compartment * Function_for_Jinflux(Jinflux_0, compartment)
   NCIT:C47905
   Reaction corresponding to the influx of calcium.

Rules and equations
- S = 1 - (O + I1 + I2)
- k1 = alpha1 * c^3 / (beta1^3 + c^3)
- p = 0.6 * (1 - exp((-T) / time_constant))
- k4 = alpha4 * p / (beta4 + p)
- d(T)/dt = 1

Functions
- Function_for_Open_to_Inactivated1(O, compartment, k2) = k2 * O / compartment
- Function_for_Inactivated1_to_Inactivated2(I1, compartment, k4) = k4 * I1 / compartment
- Function_for_Jrel(O, compartment, kflux) = kflux * O^4 / compartment
- Function_for_Inactivated1_to_Shut(I1, compartment, k3) = k3 * I1 / compartment
- Function_for_Jpump(Kp, Vp, c, compartment) = Vp * c^2 / (Kp^2 + c^2) / compartment
- Function_for_Jinflux(Jleak, compartment) = Jleak / compartment
- Function_for_Inactivated2_to_Shut(I2, compartment, k5) = k5 * I2 / compartment
- Function_for_Shut_to_Open(O, S, compartment, k1, kminus1, p) = (k1 * p * S - kminus1 * O) / compartment

Parameters
alpha1 = 40 umol/(l*s); beta1 = 0.8 umol; alpha4 = 0.06 1/s; beta4 = 0.01 umol; T (time) = 0 s; time_constant = 100 s; kflux = 22 umol/(l*s); Vp = 0.2 umol/(l*s); k3 = 0.5 1/s; k2 = 0.5 1/s; k_1 (k-1) = 0.88 1/s; Jinflux_0 (Jinflux) = 0.025 umol/(l*s)
Kp = 0.54 umol/l; k5 = 0.02 1/s